Estradiol (part 13 of 14)
Rattus norvegicus, Comparative Toxicogenomics Database, MeSH D004958

- Tamoxifen inhibits the reaction [Estradiol results in increased expression of VDR protein] (PMID 1315250)
- Cycloheximide promotes the reaction [Estradiol results in increased expression of VEGFA mRNA alternative form] (PMID 8344219)
- Dactinomycin inhibits the reaction [Estradiol results in increased expression of VEGFA mRNA alternative form] (PMID 8344219)
- Eicosapentaenoic Acid inhibits the reaction [Estradiol results in increased expression of VEGFA protein] (PMID 36774993)
- [Estradiol co-treated with Progesterone] results in increased expression of VEGFA mRNA (PMID 21277368)
- [Estradiol co-treated with Progesterone] results in increased expression of VEGFA protein (PMID 21277368)
- Febuxostat inhibits the reaction [Estradiol results in increased expression of VEGFA protein] (PMID 32228192)
- [Methylnitrosourea co-treated with Estradiol] results in increased expression of VEGFA mRNA (PMID 20732338)
- [Methylnitrosourea co-treated with Progesterone co-treated with Estradiol] results in increased expression of VEGFA mRNA (PMID 20732338)
- [bisphenol A co-treated with Estradiol] results in decreased expression of VEGFB mRNA (PMID 26496021)
- [estradiol 3-benzoate co-treated with [Testosterone co-treated with Estradiol]] results in increased expression of VEGFD mRNA (PMID 32741896)
- [estradiol 3-benzoate co-treated with [Testosterone co-treated with Estradiol]] results in decreased expression of VLDLR mRNA (PMID 32741896)
- Fulvestrant inhibits the reaction [Estradiol results in increased expression of VLDLR mRNA] (PMID 36931579)
- [bisphenol A co-treated with Estradiol] results in decreased expression of VNN3 mRNA (PMID 26496021)
- [estradiol 3-benzoate co-treated with [Testosterone co-treated with Estradiol]] results in increased expression of VOF16 mRNA (PMID 32741896)
- [bisphenol A co-treated with Estradiol] results in increased expression of VOM2R16 mRNA (PMID 26496021)
- [Testosterone co-treated with Estradiol] results in increased expression of VOM2R73 mRNA (PMID 32741896)
- [bisphenol A co-treated with Estradiol] results in increased expression of VOM2R-PS24 mRNA (PMID 26496021)
- [bisphenol A co-treated with Estradiol] results in increased expression of VSIG1 mRNA (PMID 26496021)
- [estradiol 3-benzoate co-treated with [Testosterone co-treated with Estradiol]] results in increased expression of VSNL1 mRNA (PMID 32741896)
- [Testosterone co-treated with Estradiol] results in increased expression of VSTM2A mRNA (PMID 32741896)
- [estradiol 3-benzoate co-treated with [Testosterone co-treated with Estradiol]] results in decreased expression of VSTM2L mRNA (PMID 32741896)
- bisphenol A inhibits the reaction [[Estradiol co-treated with Progesterone] results in increased expression of VSX2 mRNA] (PMID 18653720)
- Diethylstilbestrol inhibits the reaction [[Estradiol co-treated with Progesterone] results in increased expression of VSX2 mRNA] (PMID 18653720)
- [estradiol 3-benzoate co-treated with [Testosterone co-treated with Estradiol]] results in increased expression of VTN mRNA (PMID 32741896)
- [Testosterone co-treated with Estradiol] results in increased expression of VWA5AL1 mRNA (PMID 32741896)
- Methylcholanthrene inhibits the reaction [Estradiol results in increased expression of WAP mRNA] (PMID 26372666)
- [estradiol 3-benzoate co-treated with [Testosterone co-treated with Estradiol]] results in increased expression of WAS mRNA (PMID 32741896)
- [bisphenol A co-treated with Estradiol] results in decreased expression of WDPCP mRNA (PMID 26496021)
- [bisphenol A co-treated with Estradiol] results in decreased expression of WDR70 mRNA (PMID 26496021)
- [Testosterone co-treated with Estradiol] results in increased expression of WFDC13 mRNA (PMID 32741896)
- [bisphenol A co-treated with Estradiol] results in increased expression of WFDC8 mRNA (PMID 26496021)
- [bisphenol A co-treated with Estradiol] results in decreased expression of WIF1 mRNA (PMID 26496021)
- [bisphenol A co-treated with Estradiol] results in increased expression of WIPF1 mRNA (PMID 26496021)
- [estradiol 3-benzoate co-treated with [Testosterone co-treated with Estradiol]] results in increased expression of WISP2 mRNA (PMID 32741896)
- [bisphenol A co-treated with Estradiol] results in increased expression of WNT5A mRNA (PMID 26496021)
- [bisphenol A co-treated with Estradiol] results in increased expression of WSB1 mRNA (PMID 26496021)
- [bisphenol A co-treated with Estradiol] results in decreased expression of WWC2 mRNA (PMID 26496021)
- [estradiol 3-benzoate co-treated with [Testosterone co-treated with Estradiol]] results in increased expression of XCL1 mRNA (PMID 32741896)
- [estradiol 3-benzoate co-treated with [Testosterone co-treated with Estradiol]] results in increased expression of XDH mRNA (PMID 32741896)
- [bisphenol A co-treated with Estradiol] results in increased expression of XLR3A mRNA (PMID 26496021)
- [bisphenol A co-treated with Estradiol] results in increased expression of YAE1 mRNA (PMID 26496021)
- [bisphenol A co-treated with Estradiol] results in decreased expression of YARS1 mRNA (PMID 26496021)
- [bisphenol A co-treated with Estradiol] results in increased expression of YBX2 mRNA (PMID 26496021)
- [estradiol 3-benzoate co-treated with [Testosterone co-treated with Estradiol]] results in increased expression of ZAP70 mRNA (PMID 32741896)
- [estradiol 3-benzoate co-treated with [Testosterone co-treated with Estradiol]] results in increased expression of ZBP1 mRNA (PMID 32741896)
- [bisphenol A co-treated with Estradiol] results in increased expression of ZBTB40 mRNA (PMID 26496021)
- [estradiol 3-benzoate co-treated with [Testosterone co-treated with Estradiol]] results in increased expression of ZBTB40 mRNA (PMID 32741896)
- [Testosterone co-treated with Estradiol] results in increased expression of ZBTB40 mRNA (PMID 32741896)
- [estradiol 3-benzoate co-treated with [Testosterone co-treated with Estradiol]] results in increased expression of ZC3H12A mRNA (PMID 32741896)
- [estradiol 3-benzoate co-treated with [Testosterone co-treated with Estradiol]] results in increased expression of ZC3H12D mRNA (PMID 32741896)
- [bisphenol A co-treated with Estradiol] results in increased expression of ZDHHC2 mRNA (PMID 26496021)
- [estradiol 3-benzoate co-treated with [Testosterone co-treated with Estradiol]] results in increased expression of ZEB2 mRNA (PMID 32741896)
- [estradiol 3-benzoate co-treated with [Testosterone co-treated with Estradiol]] results in increased expression of ZEB2OS mRNA (PMID 32741896)
- [bisphenol A co-treated with Estradiol] results in decreased expression of ZFP169 mRNA (PMID 26496021)
- [bisphenol A co-treated with Estradiol] results in increased expression of ZFP287 mRNA (PMID 26496021)
- [bisphenol A co-treated with Estradiol] results in increased expression of ZFP40 mRNA (PMID 26496021)
- [bisphenol A co-treated with Estradiol] results in decreased expression of ZFP462 mRNA (PMID 26496021)
- [bisphenol A co-treated with Estradiol] results in decreased expression of ZFP469 mRNA (PMID 26496021)
- [bisphenol A co-treated with Estradiol] results in increased expression of ZFP52 mRNA (PMID 26496021)
- [bisphenol A co-treated with Estradiol] results in increased expression of ZFP534L2 mRNA (PMID 26496021)
- [estradiol 3-benzoate co-treated with [Testosterone co-treated with Estradiol]] results in increased expression of ZFP57 mRNA (PMID 32741896)
- [bisphenol A co-treated with Estradiol] results in increased expression of ZFP688 mRNA (PMID 26496021)
- [bisphenol A co-treated with Estradiol] results in increased expression of ZFP93 mRNA (PMID 26496021)
- [bisphenol A co-treated with Estradiol] results in increased expression of ZIC2 mRNA (PMID 26496021)
- [estradiol 3-benzoate co-treated with [Testosterone co-treated with Estradiol]] results in decreased expression of ZMYND12 mRNA (PMID 32741896)
- Estradiol inhibits the reaction [Estrogens deficiency results in decreased expression of ZRSR2 mRNA] (PMID 30565903)
- [estradiol 3-benzoate co-treated with [Testosterone co-treated with Estradiol]] results in increased expression of ZSCAN10 mRNA (PMID 32741896)

Effects on cell and tissue processes:
- Estradiol inhibits the reaction [Paraquat results in increased activation of cysteine-type endopeptidase activity], in Hippocampus, Neurons, Cells, Cultured (PMID 32738378)
- 2-(4-morpholinyl)-8-phenyl-4H-1-benzopyran-4-one inhibits the reaction [Estradiol results in increased activation of protein kinase B activity], in Granulosa Cells, Cells, Cultured (PMID 30194976)
- Estradiol inhibits the reaction [bisphenol A results in decreased activation of protein kinase B activity], in Granulosa Cells, Cells, Cultured (PMID 30194976)
- Estradiol results in increased activation of protein kinase B activity, in Granulosa Cells, Cells, Cultured (PMID 30194976)
- Estradiol results in increased apoptotic DNA fragmentation, in Stomach, Epithelial Cells, Cells, Cultured (PMID 15133238)
- Estradiol results in increased apoptotic DNA fragmentation, in Spermatogonia, Spermatocytes, Spermatids, Cells, Cultured (PMID 15545282)
- [Estradiol co-treated with bisphenol A] results in decreased apoptotic process, in Seminiferous Tubules, Spermatocytes (PMID 27174447)
- Estradiol inhibits the reaction [APP protein modified form results in increased apoptotic process], in Hippocampus, Neurons, Cells, Cultured (PMID 20561156)
- Estradiol inhibits the reaction [bisphenol A results in increased apoptotic process], in Insulin-Secreting Cells, Cell Line, Tumor (PMID 35461094)
- Estradiol inhibits the reaction [Cisplatin results in increased apoptotic process], in Granulosa Cells (PMID 36567042)
- Estradiol inhibits the reaction [Cisplatin results in increased apoptotic process], in Theca Cells (PMID 36567042)
- Estradiol inhibits the reaction [Clomiphene results in increased apoptotic process], in Fallopian Tubes, Epithelial Cells (PMID 19211805)
- Estradiol inhibits the reaction [Gentamicins results in increased apoptotic process], in Organ of Corti, Hair Cells, Auditory, Cells, Cultured (PMID 20074632)
- Estradiol results in decreased apoptotic process, in Insulin-Secreting Cells, Cell Line, Tumor (PMID 35461094)
- Estradiol results in increased apoptotic process, in Stomach, Epithelial Cells, Cells, Cultured (PMID 15133238)
- Estradiol results in increased apoptotic process, in Penis, Endothelial Cells (PMID 14685795)
- Estradiol results in increased apoptotic process, in Spermatozoa (PMID 23788033)
- Fulvestrant inhibits the reaction [Estradiol results in increased apoptotic process], in Spermatozoa (PMID 23788033)
- Estradiol inhibits the reaction [[Cisplatin affects ATP metabolic process] which results in decreased abundance of Adenosine Triphosphate], in Ovary (PMID 36567042)
- bisphenol A inhibits the reaction [Estradiol promotes the reaction [Glutamic Acid results in increased calcium ion import]], in Hippocampus, Neurons, Cells, Cultured, Intracellular Space (PMID 30707916)
- Estradiol promotes the reaction [Glutamic Acid results in increased calcium ion import], in Hippocampus, Neurons, Cells, Cultured, Intracellular Space (PMID 30707916)
- Fulvestrant inhibits the reaction [Estradiol promotes the reaction [Glutamic Acid results in increased calcium ion import]], in Hippocampus, Neurons, Cells, Cultured, Intracellular Space (PMID 30707916)
- [Estradiol co-treated with Progesterone] affects cell death, in Hippocampus (PMID 18423635)
- Estradiol inhibits the reaction [Corticosterone results in increased cell death], in PC12 Cells (PMID 29625166)
- Estradiol inhibits the reaction [Hydrogen Peroxide results in increased cell death], in Hippocampus, Neurons, Cells, Cultured (PMID 20561156)
- Estradiol inhibits the reaction [Neurotoxins results in increased cell death], in Neuroglia, Cell Line, Tumor (PMID 10715583)
- Estradiol inhibits the reaction [[Oxygen deficiency co-treated with Oxygen] results in increased cell death], in Myocytes, Cardiac (PMID 24465521)
- Estradiol inhibits the reaction [Paraquat results in increased cell death], in Hippocampus, Neurons, Cells, Cultured (PMID 31715309)
- Estradiol promotes the reaction [Testosterone inhibits the reaction [Corticosterone results in increased cell death]], in PC12 Cells (PMID 29625166)
- [Testosterone co-treated with Estradiol co-treated with ethylene dimethanesulfonate] results in increased cell death, in Seminiferous Tubules, Epithelial Cells (PMID 2170315)
- Testosterone promotes the reaction [Estradiol inhibits the reaction [Corticosterone results in increased cell death]], in PC12 Cells (PMID 29625166)
- bisphenol A inhibits the reaction [Estradiol results in decreased cell motility], in Blood Vessels, Myocytes, Smooth Muscle (PMID 24347325)
- ESR2 protein promotes the reaction [Estradiol results in decreased cell motility], in Blood Vessels, Myocytes, Smooth Muscle (PMID 24347325)
- Estradiol results in decreased cell motility, in Blood Vessels, Myocytes, Smooth Muscle (PMID 24347325)
- 15-deoxy-delta(12,14)-prostaglandin J2 inhibits the reaction [Estradiol results in increased cell population proliferation], in Myocytes, Smooth Muscle, Cell Line (PMID 12649180)
- bisphenol A promotes the reaction [Estradiol results in increased cell population proliferation], in Incisor, Epithelial Cells, Cell Line (PMID 25004094)
- ciglitazone inhibits the reaction [Estradiol results in increased cell population proliferation], in Myocytes, Smooth Muscle, Cell Line (PMID 12649180)
- Diethylhexyl Phthalate promotes the reaction [Estradiol results in increased cell population proliferation], in Pituitary Gland, Somatotrophs, Cells, Cultured (PMID 34728246)
- Docosahexaenoic Acids inhibits the reaction [Estradiol results in increased cell population proliferation], in Myocytes, Smooth Muscle, Cell Line (PMID 12649180)
- Estradiol affects cell population proliferation, in Pituitary Gland, Cell Line, Tumor (PMID 24669252)
- Estradiol affects cell population proliferation, in Breast (PMID 24894866)
- [Estradiol co-treated with Progesterone] affects cell population proliferation, in Hippocampus (PMID 18423635)
- [Estradiol co-treated with Testosterone] results in increased cell population proliferation, in Prostate, Epithelial Cells (PMID 26496021)
- Estradiol inhibits the reaction [APP protein alternative form results in decreased cell population proliferation], in PC12 Cells (PMID 24726523)
- Estradiol inhibits the reaction [Estradiol results in increased cell population proliferation], in Pituitary Gland, Somatotrophs, Cells, Cultured (PMID 34728246)
- Estradiol inhibits the reaction [PRL protein results in increased cell population proliferation], in Lymph Nodes, Cell Line, Tumor (PMID 3097147)
- Estradiol promotes the reaction [bisphenol A results in increased cell population proliferation], in Incisor, Epithelial Cells, Cell Line (PMID 25004094)
- Estradiol promotes the reaction [Calcitriol results in decreased cell population proliferation], in Bone and Bones, Cell Line, Tumor (PMID 1315250)
- Estradiol results in increased cell population proliferation, in Myocytes, Smooth Muscle, Cell Line (PMID 12649180)
- Estradiol results in increased cell population proliferation, in Uterus, Myocytes, Smooth Muscle, Cell Line, Tumor (PMID 7588234)
- Estradiol results in increased cell population proliferation, in Pituitary Gland (PMID 16499559)
- Estradiol results in increased cell population proliferation, in Incisor, Epithelial Cells, Cell Line (PMID 25004094)
- Estradiol results in increased cell population proliferation, in Femoral Artery (PMID 10650946)
- Estradiol results in increased cell population proliferation, in Pituitary Gland, Cell Line, Tumor (PMID 28616971)
- Estradiol results in increased cell population proliferation, in Pituitary Gland, Somatotrophs, Cells, Cultured (PMID 34728246)
- Fulvestrant inhibits the reaction [bisphenol A promotes the reaction [Estradiol results in increased cell population proliferation]], in Incisor, Epithelial Cells, Cell Line (PMID 25004094)
- Fulvestrant inhibits the reaction [Estradiol inhibits the reaction [APP protein alternative form results in decreased cell population proliferation]], in PC12 Cells (PMID 24726523)
- Fulvestrant inhibits the reaction [Estradiol promotes the reaction [bisphenol A results in increased cell population proliferation]], in Incisor, Epithelial Cells, Cell Line (PMID 25004094)
- Fulvestrant inhibits the reaction [Estradiol results in increased cell population proliferation], in Incisor, Epithelial Cells, Cell Line (PMID 25004094)
- Melatonin inhibits the reaction [Estradiol results in increased cell population proliferation], in Pituitary Gland (PMID 16499559)
- Resveratrol affects the reaction [Estradiol affects cell population proliferation], in Pituitary Gland, Cell Line, Tumor (PMID 24669252)
- Resveratrol inhibits the reaction [Estradiol affects cell population proliferation], in Breast (PMID 24894866)
- Troglitazone inhibits the reaction [Estradiol results in increased cell population proliferation], in Myocytes, Smooth Muscle, Cell Line (PMID 12649180)
- Estradiol inhibits the reaction [Paraquat results in decreased cellular metabolic process], in Hippocampus, Neurons, Cells, Cultured (PMID 31715309, 32738378)
- Acetylcysteine inhibits the reaction [Estradiol results in increased cellular nitrogen compound metabolic process], in Spermatogonia, Spermatocytes, Spermatids, Cells, Cultured (PMID 15545282)
- Acetylcysteine inhibits the reaction [[Estradiol results in increased cellular nitrogen compound metabolic process] which results in increased abundance of Nitrites], in Spermatogonia, Spermatocytes, Spermatids, Cells, Cultured (PMID 15545282)
- Estradiol results in increased cellular nitrogen compound metabolic process, in Spermatogonia, Spermatocytes, Spermatids, Cells, Cultured (PMID 15545282)
- [Estradiol results in increased cellular nitrogen compound metabolic process] which results in increased abundance of Nitrites, in Spermatogonia, Spermatocytes, Spermatids, Cells, Cultured (PMID 15545282)
- FASLG protein promotes the reaction [Estradiol results in increased cellular nitrogen compound metabolic process], in Spermatogonia, Spermatocytes, Spermatids, Cells, Cultured (PMID 15545282)
- FASLG protein promotes the reaction [[Estradiol results in increased cellular nitrogen compound metabolic process] which results in increased abundance of Nitrites], in Spermatogonia, Spermatocytes, Spermatids, Cells, Cultured (PMID 15545282)
- manganese(III)-tetrakis(4-benzoic acid)porphyrin inhibits the reaction [Estradiol results in increased cellular nitrogen compound metabolic process], in Spermatogonia, Spermatocytes, Spermatids, Cells, Cultured (PMID 15545282)
- manganese(III)-tetrakis(4-benzoic acid)porphyrin inhibits the reaction [[Estradiol results in increased cellular nitrogen compound metabolic process] which results in increased abundance of Nitrites], in Spermatogonia, Spermatocytes, Spermatids, Cells, Cultured (PMID 15545282)
- pimagedine inhibits the reaction [Estradiol results in increased cellular nitrogen compound metabolic process], in Spermatogonia, Spermatocytes, Spermatids, Cells, Cultured (PMID 15545282)
- pimagedine inhibits the reaction [[Estradiol results in increased cellular nitrogen compound metabolic process] which results in increased abundance of Nitrites], in Spermatogonia, Spermatocytes, Spermatids, Cells, Cultured (PMID 15545282)
- Ascorbic Acid inhibits the reaction [Estradiol results in increased cellular response to DNA damage stimulus], in Mammary Glands, Animal (PMID 23027624)
- Ascorbic Acid inhibits the reaction [Estradiol results in increased cellular response to DNA damage stimulus], in Mammary Glands, Animal, Cell Line, Tumor (PMID 23027624)
- Butylated Hydroxyanisole inhibits the reaction [Estradiol results in increased cellular response to DNA damage stimulus], in Mammary Glands, Animal (PMID 23027624)
- Butylated Hydroxyanisole inhibits the reaction [Estradiol results in increased cellular response to DNA damage stimulus], in Mammary Glands, Animal, Cell Line, Tumor (PMID 23027624)
- Estradiol promotes the reaction [NFE2L2 mutant form results in increased cellular response to DNA damage stimulus], in Mammary Glands, Animal, Cell Line, Tumor (PMID 23027624)
- Estradiol promotes the reaction [SOD3 mutant form results in decreased cellular response to DNA damage stimulus], in Mammary Glands, Animal, Cell Line, Tumor (PMID 23027624)
- Estradiol results in increased cellular response to DNA damage stimulus, in Mammary Glands, Animal (PMID 23027624)
- Estradiol results in increased cellular response to DNA damage stimulus, in Mammary Glands, Animal, Cell Line, Tumor (PMID 23027624)
- Estradiol results in increased cellular response to DNA damage stimulus, in Breast (PMID 24894866)
- Resveratrol inhibits the reaction [Estradiol results in increased cellular response to DNA damage stimulus], in Breast (PMID 24894866)
- Dizocilpine Maleate inhibits the reaction [Estradiol results in increased dendrite development], in Hippocampus, Neurons (PMID 24231043)
- Dizocilpine Maleate inhibits the reaction [Estradiol results in increased dendrite development], in Cells, Cultured (PMID 24231043)
- Estradiol results in increased dendrite development, in Hippocampus, Neurons (PMID 24231043)
- Estradiol results in increased dendrite development, in Cells, Cultured (PMID 24231043)
- Fulvestrant inhibits the reaction [Estradiol results in increased dendrite development], in Hippocampus, Neurons (PMID 24231043)
- Fulvestrant inhibits the reaction [Estradiol results in increased dendrite development], in Cells, Cultured (PMID 24231043)
- U 0126 inhibits the reaction [Estradiol results in increased dendrite development], in Hippocampus, Neurons (PMID 24231043)
- U 0126 inhibits the reaction [Estradiol results in increased dendrite development], in Cells, Cultured (PMID 24231043)
- [Estradiol co-treated with nimesulide] results in decreased dendrite extension, in Purkinje Cells (PMID 23054057)
- Estradiol results in decreased dendrite extension, in Purkinje Cells (PMID 23054057)
- [Estradiol co-treated with nimesulide] results in decreased dendritic spine development, in Purkinje Cells (PMID 23054057)
- Estradiol results in decreased dendritic spine development, in Purkinje Cells (PMID 23054057)
- Eicosapentaenoic Acid inhibits the reaction [[Estradiol results in increased detection of oxidative stress] which results in increased abundance of Malondialdehyde], in Uterus (PMID 36774993)
- Estradiol results in increased detection of oxidative stress, in Uterus (PMID 36774993)
- [Estradiol results in increased detection of oxidative stress] which results in increased abundance of Malondialdehyde, in Uterus (PMID 36774993)
- [Atrazine affects estrogen biosynthetic process] which results in increased abundance of Estradiol, in Serum (PMID 34600026)
- [chromium hexavalent ion affects estrogen biosynthetic process] which results in increased abundance of Estradiol, in Serum (PMID 32679048)
- [Methylmercury Compounds affects estrogen biosynthetic process] which affects the abundance of Estradiol, in Plasma (PMID 32140736)
- [Nicotine results in decreased estrogen biosynthetic process] which results in decreased abundance of Estradiol, in Serum (PMID 30959089)
- [Nicotine results in decreased estrogen biosynthetic process] which results in decreased abundance of Estradiol, in Fetus, Serum (PMID 30959089)
- Polysaccharides inhibits the reaction [[sodium arsenite results in decreased estrogen biosynthetic process] which results in decreased abundance of Estradiol], in Serum (PMID 31163222)
- [Polysaccharides results in increased estrogen biosynthetic process] which results in increased abundance of Estradiol, in Serum (PMID 31163222)
- [sodium arsenite results in decreased estrogen biosynthetic process] which results in decreased abundance of Estradiol, in Serum (PMID 31163222)
- [Succimer results in increased estrogen biosynthetic process] which results in increased abundance of Estradiol, in Serum (PMID 31163222)
- 3-(indol-3-yl)propionic acid inhibits the reaction [[Epirubicin affects estrogen metabolic process] which results in decreased abundance of Estradiol], in Serum (PMID 36822302)
- Acetates inhibits the reaction [[[Streptozocin co-treated with Fructose] affects estrogen metabolic process] which results in decreased abundance of Estradiol], in Plasma (PMID 34656705)
- [amitraz results in increased estrogen metabolic process] which results in decreased abundance of Estradiol, in Prefrontal Cortex (PMID 28463726)
- [amitraz results in increased estrogen metabolic process] which results in decreased abundance of Estradiol, in Corpus Striatum (PMID 28463726)
- [amitraz results in increased estrogen metabolic process] which results in decreased abundance of Estradiol, in Hippocampus (PMID 28463726)
- [Arsenic affects estrogen metabolic process] which results in increased abundance of Estradiol, in Serum (PMID 36068745)
- [bisphenol A affects estrogen metabolic process] which results in increased abundance of Estradiol, in Serum (PMID 32753632, 35429613)
- [bisphenol A analog affects estrogen metabolic process] which results in decreased abundance of Estradiol, in Serum (PMID 33582552)
- [bisphenol AF affects estrogen metabolic process] which results in increased abundance of Estradiol, in Plasma (PMID 39938710)
- [bisphenol S affects estrogen metabolic process] which results in increased abundance of Estradiol, in Serum (PMID 37357847)
- [Cadmium Chloride affects estrogen metabolic process] which results in decreased abundance of Estradiol, in Serum (PMID 33453195)
- [Cadmium Chloride affects estrogen metabolic process] which results in decreased abundance of Estradiol, in Ovary, Cell Line, Tumor (PMID 32497815)
- Cilostazol inhibits the reaction [[Cyclophosphamide affects estrogen metabolic process] which results in decreased abundance of Estradiol], in Serum (PMID 32456565)
- [Cisplatin affects estrogen metabolic process] which results in decreased abundance of Estradiol, in Serum (PMID 33587916, 36567042)
- [Colforsin affects estrogen metabolic process] which results in increased abundance of Estradiol, in Plasma (PMID 37551828)
- Curcumin inhibits the reaction [[sodium arsenite affects estrogen metabolic process] which results in decreased abundance of Estradiol], in Ovary (PMID 31199764)
- [Cyclophosphamide affects estrogen metabolic process] which results in decreased abundance of Estradiol, in Serum (PMID 32456565, 36154502)
- [cyhalothrin affects estrogen metabolic process] which results in decreased abundance of Estradiol (PMID 29506456)
- [D-Aspartic Acid affects estrogen metabolic process] which results in increased abundance of Estradiol, in Epididymis (PMID 26044185)
- [decamethylcyclopentasiloxane affects estrogen metabolic process] which results in increased abundance of Estradiol, in Plasma (PMID 37551828)
- [Diethylhexyl Phthalate affects estrogen metabolic process] which results in decreased abundance of Estradiol, in Serum (PMID 33309551)
- [Doxorubicin affects estrogen metabolic process] which results in decreased abundance of Estradiol, in Serum (PMID 32810592)
- [Epirubicin affects estrogen metabolic process] which results in decreased abundance of Estradiol, in Serum (PMID 36822302)
- [Glyphosate affects estrogen metabolic process] which results in increased abundance of Estradiol, in Serum (PMID 32640336, 34813928)
- [Herbicides affects estrogen metabolic process] which results in increased abundance of Estradiol, in Serum (PMID 32640336)
- [Letrozole affects estrogen metabolic process] which results in decreased abundance of Estradiol, in Serum (PMID 33491863)
- LHB protein inhibits the reaction [[Letrozole affects estrogen metabolic process] which results in decreased abundance of Estradiol], in Serum (PMID 33491863)
- Melatonin inhibits the reaction [[Cyclophosphamide affects estrogen metabolic process] which results in decreased abundance of Estradiol], in Serum (PMID 36154502)
- [Methotrexate affects estrogen metabolic process] which results in decreased abundance of Estradiol, in Serum (PMID 37866152)
- MIR10B affects the reaction [[Cadmium Chloride affects estrogen metabolic process] which results in decreased abundance of Estradiol], in Ovary, Cell Line, Tumor (PMID 32497815)
- MIR27A affects the reaction [[Cadmium Chloride affects estrogen metabolic process] which results in decreased abundance of Estradiol], in Ovary, Cell Line, Tumor (PMID 32497815)
- [N-(2-chloro-4-pyridyl)-N'-phenylurea affects estrogen metabolic process] which results in increased abundance of Estradiol, in Blood (PMID 32998050)
- [p-Chloroamphetamine affects estrogen metabolic process] which results in decreased abundance of Estradiol, in Serum (PMID 35460820)
- pinostrobin inhibits the reaction [[Methotrexate affects estrogen metabolic process] which results in decreased abundance of Estradiol], in Serum (PMID 37866152)
- [[Potassium Dichromate results in increased abundance of chromium hexavalent ion] which affects estrogen metabolic process] which results in increased abundance of Estradiol, in Serum (PMID 33675932)
- [prochloraz affects estrogen metabolic process] which results in decreased abundance of Estradiol, in Plasma (PMID 37551828)
- Quercetin inhibits the reaction [[Doxorubicin affects estrogen metabolic process] which results in decreased abundance of Estradiol], in Serum (PMID 32810592)
- Resveratrol inhibits the reaction [[Cisplatin affects estrogen metabolic process] which results in decreased abundance of Estradiol], in Serum (PMID 33587916)
- [sodium arsenite affects estrogen metabolic process] which results in decreased abundance of Estradiol, in Ovary (PMID 31199764)
- [[Streptozocin co-treated with Fructose] affects estrogen metabolic process] which results in decreased abundance of Estradiol, in Plasma (PMID 34656705)
